Relations of Homo sapiens ITGA9-AS1 in Comparative Toxicogenomics Database, through Pathway Commons

ITGA9-AS1 is affected by nickel atom [PMID 25583101].